EC 3.4.21.39: chymase (BRENDA) (part 2 of 8)
Reaction: preferential cleavage: Phe-/- > Tyr-/- > Trp-/- > Leu-/-

Natural substrates and products:
- chymase can activate eosinophils to markedly induce the release of chemokines CCL2 (monocyte chemotactic protein-1), CXCL1 (growth-regulated oncogene-alpha), CXCL8 (IL-8), and inflammatory cytokine IL-6, chymase activates ERK, p38 mitogen-activated protein kinase, Janus-activated kinase, Akt and nuclear factor-kappaB in eosinophils by induction of phosphorylation; Homo sapiens [Wong 2009]
- chymase mediates a major alternative way of angiotensin II production from angiotensin I beside angiotensin converting enzyme in the final step of the renin-angiotensin system. This enzyme is also involved in other physio-pathological processes such as angiogenesis, atherosclerosis and inflammation; Homo sapiens [Ferry 2001]
- chymase only accepts aromatic amino acids in position P1, with a strong preference for Tyr and Phe over Trp. Aliphatic amino acids are preferred in positions P2 to P4 N-terminal of the cleaved bond. In the P1' position C-terminal of the cleaved bond, Ser is clearly over-represented and acidic amino acids Asp and Glu are strongly preferred in the P2' position. In P3', the small aliphatic amino acids Ala, Val and Gly are frequently observed.; Homo sapiens [Andersson 2009]
- interleukin-7, interleukin-22, GM-CSF, and CCL2 are resistant to chymase degradation; Homo sapiens, Mus musculus [Roy 2014]
- proteolytic degradation of low density lipoproteins by mast cell granules results from coordinated action of the two granule-bound enzymes - chymase and carboxypeptidase A. The chymase first cleaves peptides from the apolipoprotein B of low density lipoproteins, and thereafter the carboxypeptidase A cleaves amino acids from the peptides formed; Rattus norvegicus [Kokkonen 1986]
- the enzyme plays a crucial or significant role in the process of degranulation; Rattus norvegicus [Kido 1985]
- the enzyme plays a role in production of a chemotactic factor for neutrophil leukocytes after degranulation; Rattus norvegicus [Katunuma 1986]
- angiotensin I + H2O -> angiotensin II + ?; Mesocricetus auratus [Takai 2009]
- angiotensin I + H2O -> angiotensin II + His-Leu; Mus musculus, Homo sapiens, Rattus norvegicus [Inoue 2008, Cristovam 2008, Togawa 2009, DOrleans-Juste 2008, Kosanovic 2013, Roy 2014, Houde 2013, Takai 2012, Beghdadi 2013, Ahooghalandari 2013, Smith 2014, Wang 2012, de Souza Junior 2015]
- angiotensin I + H2O -> angiotensin II + His-Leu (selective hydrolysis at Phe8 to generate bioactive angiotensin II, which can promote cardiac hypertrophy, vascular stenosis, and hypertension); Homo sapiens [Muilenburg 2002]
- Big endothelin-1 + H2O -> ?; Mus musculus [Simard 2009]
- big-endothelin-1 (1-38) + H2O -> endothelin-1 (1-31) + ? (chymase cleaves the tyrosine31-glycine32 peptide bond of big-endothelin-1 (1-38)); Mus musculus, Homo sapiens [DOrleans-Juste 2008]
- big-endothelin-1 + H2O -> ?; Mus musculus, Homo sapiens [de Souza Junior 2015]
- Big-endothelin-1 + H2O -> endothelin-1 (1-31) + ?; Mus musculus [Houde 2013]
- big-endothelin-2 + H2O -> ?; Mus musculus, Homo sapiens [de Souza Junior 2015]
- biglycan + H2O -> ?; Homo sapiens, Mus musculus [Roy 2014]
- complement component C3 + H2O -> ?; Homo sapiens [Lipitsae 2019]
- complement component C3a + H2O -> ?; Homo sapiens [Lipitsae 2019]
- endothelin-1 + H2O -> 31 amino-acid fragment of ET-1 + ?; Rattus norvegicus [Kosanovic 2013]
- Fibrin + H2O -> ?; Homo sapiens [Lipitsae 2019]
- fibrinogen + H2O -> fibrin + ? (chymase degrades the alpha-, beta- and gamma-chains of fibrinogen, while heparin enhances the degradation of the beta-chain); Homo sapiens [Lipitsae 2019]
- Fibronectin + H2O -> ?; Mus musculus, Homo sapiens [DOrleans-Juste 2008, Beghdadi 2013, Gendrin 2018]
- heat shock protein 70 + H2O -> ?; Homo sapiens, Mus musculus [Roy 2014]
- HMGB1 + H2O -> ?; Homo sapiens, Mus musculus [Roy 2014]
- interleukin-18 + H2O -> ?; Rattus norvegicus [Kosanovic 2013]
- interleukin-1beta + H2O -> ?; Rattus norvegicus [Kosanovic 2013]
- interleukin-33 + H2O -> ?; Homo sapiens, Mus musculus [Roy 2014, Waern 2013]
- plasmin + H2O -> ?; Mus musculus, Homo sapiens [DOrleans-Juste 2008]
- pro-collagen + H2O -> collagen + ?; Homo sapiens [Wang 2012]
- pro-matrix metalloprotease 2 + H2O -> matrix metalloprotease 2 + propeptide; Mus musculus [Tchougounova 2005]
- pro-matrix metalloprotease 9 + H2O -> matrix metalloprotease 9 + propeptide; Mus musculus [Tchougounova 2005]
- pro-matrix metalloproteinase-1 + H2O -> matrix metalloproteinase-1 + ?; Homo sapiens [Wang 2012]
- pro-matrix metalloproteinase-3 + H2O -> matrix metalloproteinase-3 + ?; Homo sapiens [Wang 2012]
- pro-matrix metalloproteinase-9 + H2O -> matrix metalloproteinase-9 + ?; Homo sapiens, Mus musculus [Takai 2012, de Souza Junior 2015]
- pro-transforming growth factor-beta + H2O -> transforming growth factor-beta + ?; Homo sapiens [Takai 2012]
- procollagen + H2O -> collagen + ?; Rattus norvegicus, Mus musculus, Homo sapiens [Kosanovic 2013, de Souza Junior 2015]
- promatrix metalloproteinase-2 + H2O -> matrix metalloproteinase-2; Mus musculus, Homo sapiens [DOrleans-Juste 2008]
- promatrix metalloproteinase-9 + H2O -> matrix metalloproteinase-9; Mus musculus, Homo sapiens [Inoue 2008, DOrleans-Juste 2008]
- thrombin + H2O -> ?; Mus musculus, Homo sapiens [DOrleans-Juste 2008, de Souza Junior 2015]
- tissue inhibitor of metalloproteinase-1 + H2O -> ?; Mus musculus, Homo sapiens [de Souza Junior 2015]
- tissue necrosis factor + H2O -> ?; Mus musculus [Piliponsky 2012]
- transforming growth factor beta-binding protein + H2O -> transforming growth factor beta + protein; Rattus norvegicus [Kosanovic 2013]
- transforming growth factor-beta1 + H2O -> ?; Mus musculus, Homo sapiens [de Souza Junior 2015]
- Vitronectin + H2O -> ?; Homo sapiens [Wang 2012]

Substrates and products:
- in position P1 a distinct preference for Phe and Ser is observed, in position P2 a high selectivity for Phe, Trp and Leu is detected, while P3 and P4 show specificity for aliphatic amino acids; Mus musculus [Andersson 2008a]
- lacks elastase-like preference for P1 Val or Ala, and does not cleave angiotensin I; Cavia porcellus [Caughey 2008]
- mast cell chymase does not use prochemerin as a substrate; Homo sapiens [Guillabert 2008]
- no activity with acetyl-Ile-Glu-Pro-Asp-p-nitroanilide, acetyl-Tyr-Val-Ala-Asp-p-nitroanilide, methoxy-succinyl-Arg-Pro-Tyr-p-nitroanilide, N-succinyl-Ala-Ala-Pro-Phe-p-nitroanilide, H-D-Ile-Pro-Arg-p-nitroanilide, N-(p-tosyl)-Gly-Pro-Arg-p-nitroanilide, N-(p-tosyl)-Gly-Pro-Lys-p-nitroanilide, N-succinyl-Ala-Ala-Ala-p-nitroanilide, methoxy-succinyl-Ala-Ala-Pro-Met-p-nitroanilide, acetyl-Ile-Glu-Pro-Asp-p-nitroanilide, methoxy-succinyl-Arg-Pro-Tyr-p-nitroanilide, and N-(p-tosyl)-Gly-Pro-Lys-p-nitroanilide; Mus musculus [Gallwitz 2007]
- no activity with succinyl-AAPI-4-nitroanilide, succinyl-AAPA-4-nitroanilide, succinyl-AAPV-4-nitroanilide, succinyl-VLGR-4-nitroanilide, benzyloxycarbonyl-GPR-4-nitroanilide, acetyl-YVAD-4-nitroanilide, acetyl-VEID-4-nitroanilide, and acetyl-IEPD-4-nitroanilide; Ovis aries [Fu 2019]
- no activity with succinyl-AAPL-4-nitroanilide, succinyl-AAPI-4-nitroanilide, succinyl-AAPA-4-nitroanilide, succinyl-AAPV-4-nitroanilide, succinyl-VLGR-4-nitroanilide, benzyloxycarbonyl-GPR-4-nitroanilide, acetyl-YVAD-4-nitroanilide, acetyl-VEID-4-nitroanilide, and acetyl-IEPD-4-nitroanilide; Mesocricetus auratus [Thorpe 2018]
- prefers Phe in the P1 position (56%), followed by Tyr (28%) and Trp (16%), position P2 is most often occupied by Leu (22%), in positions P3 Val is the preferred amino acid, in position P4 is a preference for Val (20%) and Trp (19%) over other hydrophobic amino acids; Mus musculus [Andersson 2008b]
- prefers Phe in the P1 position (59%), followed by Trp (29%) and Tyr (12%), position P2 is most often occupied by Leu (24%) or Arg (22%), in positions P3 and P4 Val is the preferred amino acid; Rattus norvegicus [Andersson 2008b]
- shows chymotryptic activity and a strong preference for Trp over Phe and Tyr in the P1 position; Monodelphis domestica [Reimer 2008]
- the enzyme does not have a particular preference for any of the three aromatic amino acids, Phe, Tyr and Trp, in the P1 position of substrates and also efficiently cleaves after Leu (with a 3fold lower cleavage activity on Leu compared to substrates with P1 aromatic amino acids). The enzyme has a strong preference for negatively charged amino acids in the P2' position; Mesocricetus auratus [Thorpe 2018]
- the enzyme from lymphocytes has a substrate preference for tryptophan, a preference distinct from rat mast cell chymase; Rattus norvegicus [Woodward 1998]
- the enzyme shows preference for aromatic residues (Phe, Tyr, Trp) in the P1 position of substrates and a preference for aliphatic residues in most other substrate positions around the cleavage site. The enzyme also cleaves, albeit with relatively low efficiency, after Leu in the P1 position and exhibits unspecific preference in the P2' position; Ovis aries [Fu 2019]
- (25R)-3beta-hydroxycholest-5-en-27-oate + H2O -> ?; Homo sapiens [Lockhart 2005]
- 2-aminobenzoyl-Asp-Arg-Val-Tyr-Ile-His-Pro-Phe-His-Dab(DNP) + H2O -> 2-aminobenzoyl-Asp-Arg-Val-Tyr-Ile-His-Pro-Phe + His-Dab(DNP) (the enzyme cleaves between Phe and His of modified angiotensin I permitting the release of His-[2-amino-4-(2,3-dinitrophenylamino)-butyrate]); Homo sapiens [Ferry 2001]
- Abz-GIAPFCDLMPEQ-EDDnp + H2O -> ?; Homo sapiens [Korkmaz 2011]
- Abz-GIATFCDLMPEQ-EDDnp + H2O -> ?; Homo sapiens [Korkmaz 2011]
- Abz-GIATFCMLMPEQ-EDDnp + H2O -> ?; Homo sapiens [Korkmaz 2011]
- Abz-GIATFCPLMPEQ-EDDnp + H2O -> ?; Homo sapiens [Korkmaz 2011]
- Abz-GIATFCRLMPEQ-EDDnp + H2O -> ?; Homo sapiens [Korkmaz 2011]
- Abz-GIATFDMLMPEQ-EDDnp + H2O -> ?; Homo sapiens [Korkmaz 2011]
- Abz-GIATFRMLMPEQ-EDDnp + H2O -> ?; Homo sapiens [Korkmaz 2011]
- Abz-GIATFSMLMPEQ-EDDnp + H2O -> ?; Homo sapiens [Korkmaz 2011]
- Abz-GIATFWMLMPEQ-EDDnp + H2O -> ?; Homo sapiens [Korkmaz 2011]
- Abz-GIEPFSDPMPEQ-EDDnp + H2O -> ?; Homo sapiens [Korkmaz 2011]
- Abz-TPFSALQ-EDDnp + H2O -> ?; Homo sapiens [Korkmaz 2011]
- Abz-TPWSALQ-YNO2 + H2O -> ?; Homo sapiens [Korkmaz 2011]
- acetyltyrosine ethyl ester + H2O -> acetyl-Tyr + ethanol; Homo sapiens [Johnson 1986]
- Ala-Ala-Pro-Leu-4-nitroanilide + H2O -> Ala-Ala-Pro-Leu + 4-nitroaniline; Homo sapiens, Cavia porcellus [Caughey 2008]
- Ala-Ala-Pro-Met-4-nitroanilide + H2O -> Ala-Ala-Pro-Met + 4-nitroaniline; Homo sapiens, Cavia porcellus [Caughey 2008]
- Ala-Ala-Pro-Phe-4-nitroanilide + H2O -> Ala-Ala-Pro-Phe + 4-nitroaniline; Homo sapiens [Caughey 2008]
- Ala-Ala-Pro-Phe-4-nitroanilide + H2O -> Ala-Ala-Pro-Phe + 4-nitroaniline (negligible activity); Cavia porcellus [Caughey 2008]
- angiotensin I + H2O -> angiotensin II + ?; Homo sapiens, Canis lupus familiaris, Mesocricetus auratus, Mus musculus [Tanaka 2007, Bacani 2006, Caughey 2008, Miyazaki 2006a, Jin 2007, Miyazaki 2006b, Tashiro 2010, Wei 2010, Chen 2010b]
- angiotensin I + H2O -> angiotensin II + His-Leu; Homo sapiens, Mesocricetus auratus [Pereira 1999, Takao 1999, Takai 1997, Schechter 1993, Wang 2007, Amano 2009]
- angiotensin I + H2O -> angiotensin II + His-Leu (hamster chymase cleaves the Phe8-His9 bond of angiotensin I); Mesocricetus auratus [Chen 2010a]
- angiotensin I + H2O -> angiotensin II + His-Leu (the enzyme cleaves Tyr4 and Phe8 at rates of 5.47 and 17800 nM/min. Selective hydrolysis at Phe8 to generate bioactive angiotensin II. Lys40 of chymase contributes to the remarkable preference for angiotensin II generation over destruction); Homo sapiens [Muilenburg 2002]
- angiotensin II + H2O -> ?; Mesocricetus auratus [Takai 1996]
- apo-ornithine-aminotransferase + H2O -> ?; Rattus norvegicus [Kido 1984]
- atrial natriuretic peptide clearance receptor + H2O -> ? (potential substrate); Mus musculus [Andersson 2008a]
- benzoyl-Arg-4-methylcoumarin 7-amide + H2O -> benzoyl-Arg + 4-methylcoumarin 7-amide (1.2% of the activity with succinyl-Leu-Leu-Val-Tyr-4-methylcoumarin 7-amide); Rattus norvegicus [Kido 1985]
- benzoyl-Arg-4-nitroanilide + H2O -> benzoyl-Arg + 4-nitroaniline (no activity with enzyme forms 1D and 1E); Mus musculus [Newlands 1993]
- benzoyl-L-Tyr-4-nitroanilide + H2O -> benzoyl-L-Tyr + 4-nitroaniline (activity with enzyme form 1A, no activity with enzyme form 1B, 1C, 1D, 1E); Mus musculus [Newlands 1993]
- benzyloxycarbonyl-Ala-4-nitrophenyl ester + H2O -> benzyloxycarbonyl-Ala + 4-nitrophenyl; Mus musculus [Newlands 1993]
- benzyloxycarbonyl-Arg-4-nitrophenyl ester + H2O -> benzyloxycarbonyl-Arg + 4-nitrophenol (no activity with enzyme form 1B, 1C and 1E); Mus musculus [Newlands 1993]
- benzyloxycarbonyl-D-Ala-4-nitrophenyl ester + H2O -> benzyloxycarbonyl + D-Ala-4-nitrophenol; Mus musculus [Newlands 1993]
- benzyloxycarbonyl-Phe-4-nitrophenyl ester + H2O -> benzyloxycarbonyl-Phe + 4-nitrophenol; Mus musculus [Newlands 1993]
- benzyloxycarbonyl-Trp-4-nitrophenyl ester + H2O -> benzyloxycarbonyl-Trp + 4-nitrophenol; Mus musculus [Newlands 1993]
- benzyloxycarbonyl-Tyr-4-nitrophenyl ester + H2O -> benzyloxycarbonyl-Tyr-4-nitrophenyl ester (no activity with enzyme form 1C and 1E); Mus musculus [Newlands 1993]
- big endothelin + H2O -> ?; Homo sapiens [Takao 1999]
- Big endothelin-1 + H2O -> ?; Homo sapiens [Takao 1999]
- CAAPFW + H2O -> ?; Homo sapiens [Bot 2011]
- cadherin-10 + H2O -> ? (potential substrate); Mus musculus [Andersson 2008a]
- cadherin-13 + H2O -> ? (potential substrate); Mus musculus [Andersson 2008a]
- chemerin + H2O -> ? (mast cell chymase abolishes chemerin activity by the removal of additional amino acids from its C-terminus, this effect is specific to bioactive chemerin (chemerin-157 and to a lesser extent chemerin-156)); Homo sapiens [Guillabert 2008]
- cholesteryl ester transfer protein + H2O -> ?; Homo sapiens [Lee-Rueckert 2008]
- cholesteryl ester transfer protein-high density lipoprotein complex + H2O -> ?; Homo sapiens [Lee-Rueckert 2008]
- collagen alpha-1(VI) chain + H2O -> ? (potential substrate); Mus musculus [Andersson 2008a]
- collagen alpha-1(XII) chain + H2O -> ? (potential substrate); Mus musculus [Andersson 2008a]
- collagen type IV + H2O -> ?; Homo sapiens [Takao 1999]
- connective tissue-activating peptide III + H2O -> neutrophil-activating peptide 2 + precursorpeptide (i.e. CTAP-II; product: i.e. NAP-2); Homo sapiens [Schiemann 2006]
- desmocollin-3 + H2O -> ? (potential substrate); Mus musculus [Andersson 2008a]
- DRVWIHPFHL + H2O -> ?; Homo sapiens [Schechter 1993]
- DRVWIHPLHL + H2O -> ?; Homo sapiens [Schechter 1993]
- DRVWIHPWHL + H2O -> ?; Homo sapiens [Schechter 1993]
- Fibronectin + H2O -> (not stated); Homo sapiens [Heikkilae 2008]
- Fibronectin + H2O -> ?; Homo sapiens, Rattus norvegicus [Takao 1999, Leskinen 2006, Firth 2008]
- FITC-Acp-DRVYIHPFHL-DDDDDC-labelled gold nanoparticles + H2O -> FITC-Acp + DRVYIHPFHL-DDDDDC-labelld gold nanoparticles; Homo sapiens [Chang 2018]
- H2N(CH2)5CO-Ala-Ala-Pro-Phe-4-nitroanilide + H2O -> ?; Rattus norvegicus [Yoshida 1980]
- helodermin + H2O -> ?; Mus musculus [Akahoshi 2011]
- integrin alpha-11 + H2O -> ? (potential substrate); Mus musculus [Andersson 2008a]
- integrin alpha-3 + H2O -> ? (potential substrate); Mus musculus [Andersson 2008a]
- integrin alpha-7 + H2O -> ? (potential substrate); Mus musculus [Andersson 2008a]
- interleukin 1beta precursor + H2O -> ?; Homo sapiens [Takao 1999]
- laminin alpha-3 chain + H2O -> ? (potential substrate); Mus musculus [Andersson 2008a]
- laminin alpha-4 chain + H2O -> ? (potential substrate); Mus musculus [Andersson 2008a]
- laminin alpha-5 chain + H2O -> ? (potential substrate); Mus musculus [Andersson 2008a]
- laminin gamma-1 chain + H2O -> ? (potential substrate); Mus musculus [Andersson 2008a]
- latent transforming growth factor-beta + H2O -> active transforming growth factor-beta + ?; Homo sapiens, Canis lupus familiaris, Mesocricetus auratus [Miyazaki 2006b]
- matrix metalloprotease 8 + H2O -> ? (potential substrate); Mus musculus [Andersson 2008a]
- MeO-succinyl-Ala-Ala-Pro-Val-4-nitroanilide + H2O -> MeO-succinyl-Ala-Ala-Pro-Val + 4-nitroaniline; Homo sapiens [Akahoshi 2001a]
- methoxy-succinyl-Ala-Ala-Pro-Met-p-nitroanilide + H2O -> methoxy-succinyl-Ala-Ala-Pro-Met + p-nitroaniline (low cleavage efficiency); Monodelphis domestica [Reimer 2008]
- methoxy-succinyl-Arg-Ala-Tyr-4-nitroanilide + H2O -> methoxy-succinyl-Arg-Ala-Tyr + 4-nitroaniline; Mus musculus, Rattus norvegicus, Homo sapiens [Andersson 2008b, Andersson 2010]
- methoxy-succinyl-Arg-Ala-Tyr-4-nitroanilide + H2O -> methoxy-succinyl-Arg-Ala-Tyr + 4-nitroaniline (cleavage specificity as determined by substrate phage display P4: (Gly)Val, P3: Gly/Val, P2: Arg > Gly, P1: Phe > Tyr > Trp, P1': Leu > Val, P2': Ser > Glu/Asp > Leu, P3': Leu/Val); Canis lupus familiaris [Gallwitz 2010]
- methoxy-succinyl-Arg-Ala-Tyr-4-nitroanilide + H2O -> methoxy-succinyl-Arg-Ala-Tyr + 4-nitroaniline (high activity); Mus musculus [Andersson 2008a]
- methoxy-succinyl-Arg-Pro-Tyr-p-nitroanilide + H2O -> methoxy-succinyl-Arg-Pro-Tyr + p-nitroaniline; Rattus norvegicus, Monodelphis domestica [Pejler 1995, Reimer 2008]
- methoxysuccinyl-Ala-Ala-Pro-Phe-4-nitroanilide + H2O -> ?; Rattus norvegicus [Yoshida 1980]
- methoxysuccinyl-Arg-Ala-Tyr-4-nitroanilide + H2O -> methoxysuccinyl-Arg-Ala-Tyr + 4-nitroaniline; Mus musculus, Homo sapiens [Inoue 2008, Andersson 2009, Houde 2013]
- methoxysuccinyl-Arg-Pro-Tyr-4-nitroanilide + H2O -> methoxysuccinyl-Arg-Pro-Tyr + 4-nitroaniline; Mus musculus [Gendrin 2018]
- MR121-CAAPFW + H2O -> ?; Homo sapiens [Bot 2011]
- N-benzoyl-L-Try ethyl ester + H2O -> N-benzoyl-L-Try + ethanol; Rattus norvegicus [Yurt 1977]
- N-benzoyl-L-Try ethyl ester + H2O -> N-benzoyl-L-Tyr + ethanol; Rattus norvegicus [Zhao 2008]
- N-benzoyl-L-tyrosine ethyl ester + H2O -> ?; Mus musculus [de Souza 2012]
- N-succinyl-Ala-Ala-Pro-Phe-4-nitroanilide + H2O -> N-succinyl-Ala-Ala-Pro-Phe + 4-nitroaniline; Canis lupus familiaris, Cavia porcellus, Rattus norvegicus [Gallwitz 2010, Nabe 2013, Chu 2019]
- N-succinyl-Ala-Ala-Pro-Phe-p-nitroanilide + H2O -> N-succinyl-Ala-Ala-Pro-Phe + p-nitroaniline; Monodelphis domestica [Reimer 2008]
- N-succinyl-Ala-His-Pro-Phe-4-nitroanilide + H2O -> N-succinyl-Ala-His-Pro-Phe + 4-nitroaniline; Homo sapiens [Tani 2004]
- N-succinyl-L-alanyl-L-alanyl-L-prolyl-L-phenylalanine-p-nitroanilide + H2O -> N-succinyl-L-alanyl-L-alanyl-L-prolyl-L-phenylalanine + p-nitroaniline; Homo sapiens [Firth 2008]
- N-succinyl-L-Leu-L-Leu-L-Val-L-Tyr-4-nitroanilide + H2O -> N-succinyl-L-Leu-L-Leu-L-Val-L-Tyr + 4-nitroaniline; Homo sapiens, Mus musculus [Roy 2014]
- neurotensin + H2O -> ?; Homo sapiens [Takao 1999]
- pro-interleukin-18 + H2O -> interleukin-18 fragments (cleaves recombinant pro-interleukin-18 at 56-Phe; product: 16 and 20 kDa fragments, the 16 kDa fragment is biologically active); Homo sapiens [Omoto 2006]

References:
[Kido 1985] Kido, H.; Fukusen, N.; Katunuma, N. Chymotrypsin- and trypsin-type serine proteases in rat mast cells: properties and functions (1985), Arch. Biochem. Biophys., 239, 436-443.
[Yoshida 1980] Yoshida, N.; Everitt, M.T.; Neurath, H.; Woodbury, R.G.; Powers, J.C. Substrate specificity of two chymotrypsin-like proteases from rat mast cells. Studies with peptide 4-nitroanilides and comparison with cathepsin G (1980), Biochemistry, 19, 5799-5804.
[Kokkonen 1986] Kokkonen, J.O.; Vartiainen, M.; Kovanen, P.T. Low density lipoprotein degradation by secretory granules of rat mast cells. Sequential degradation of apolipoprotein B by granule chymase and carboxypeptidase A (1986), J. Biol. Chem., 261, 16067-16072.
[Kido 1984] Kido, H.; Fukusen, N.; Katunuma, N. Inhibition of chymase activity by long chain fatty acids (1984), Arch. Biochem. Biophys., 230, 610-614.
[Katunuma 1986] Katunuma, N.; Fukusen, N.; Kido, H. Biological functions of serine proteases in the granules of rat mast cells (1986), Adv. Enzyme Regul., 25, 241-255.
[Johnson 1986] Johnson, L.A.; Moon, K.E.; Eisenberg, M. Purification to homogeneity of the human skin chymotryptic proteinase chymase (1986), Anal. Biochem., 155, 358-364.
[Yurt 1977] Yurt, R.; Austen, K.F. Preparative purification of the rat mast cell chymase: characterization and interaction with granule components (1977), J. Exp. Med., 146, 1405-1419.
[Pereira 1999] Pereira, P.J.B.; Wang, Z.M.; Rubin, H.; Huber, R.; Bode, W.; Schechter, N.M.; Strobl, S. The 2.2 A crystal structure of human chymase in complex with succinyl-Ala-Ala-Pro-Phe-chloromethylketone: structural explanation for its dipeptidyl carboxypeptidase specificity (1999), J. Mol. Biol., 286, 163-173.
[Takao 1999] Takao, K.; Takai, S.; Shiota, N.; Song, K.; Nishimura, K.; Ishihara, T.; Miyazaki, M. Lack of effect of carbohydrate depletion on some properties of human mast cell chymase (1999), Biochim. Biophys. Acta, 1427, 74-81.
[Takai 1997] Takai, S.; Shiota, N.; Sakaguchi, M.; Muraguchi, H.; Matsumura, E.; Miyazaki, M. Characterization of chymase from human vascular tissues (1997), Clin. Chim. Acta, 265, 13-20.
[Pejler 1995] Pejler, G.; Berg, L. Regulation of rat mast cell protease 1 activity. Protease inhibition is prevented by heparin proteoglycan (1995), Eur. J. Biochem., 233, 192-199.
[Newlands 1993] Newlands, G.F.Y.; Knox, D.P.; Pirie-Sheperd, S.R.; Miller, H.R.P. Biochemical and immunological characterization of multiple glycoforms of mouse mast cell protease 1: comparison with an isolated murine serosal mast cell protease (MMCP-4) (1993), Biochem. J., 294, 127-135.
[Schechter 1993] Schechter, N.M.; Jordan, L.M.; James, A.M.; Cooperman, B.S.; Wang, Z.; Rubin, H. Reaction of human chymase with reactive site variants of alpha 1-antichymotrypsin. Modulation of inhibitor versus substrate properties (1993), J. Biol. Chem., 268, 23626-23633.
[Takai 1996] Takai, S.; Shiota, N.; Yamamoto, D.; Okunishi, H.; Miyazaki, M. Purification and characterization of angiotensin II-generating chymase from hamster cheek pouch (1996), Life Sci., 58, 591-597.
[Woodward 1998] Woodward, S.L.; Fraser, S.A.; Winkler, U.; Jackson, D.S.; Kam, C.M.; Powers, J.C.; Hudig, D. Purification and characterization of lymphocyte chymase I, a granzyme implicated in perforin-mediated lysis (1998), J. Immunol., 160, 4988-1993.
[Muilenburg 2002] Muilenburg, D.J.; Raymond, W.W.; Wolters, P.J.; Caughey, G.H. Lys40 but not Arg143 influences selectivity of angiotensin conversion by human alpha-chymase (2002), Biochim. Biophys. Acta, 1596, 346-356.
[Akahoshi 2001a] Akahoshi, F.; Ashimori, A.; Yoshimura, T.; Imada, T.; Nakajima, M.; Mitsutomi, N.; Kuwahara, S.; Ohtsuka, T.; Fukaya, C.; Miyazaki, M.; Nakamura, N. Non-peptidic inhibitors of human chymase. Synthesis, structure-activity relationships, and pharmacokinetic profiles of a series of 5-amino-6-oxo-1,6-dihydropyrimidine-containing trifluoromethyl ketones (2001), Bioorg. Med. Chem., 9, 301-315.
[Ferry 2001] Ferry, G.; Gillet, L.; Bruneau, V.; Banales, J.M.; Beauverger, P.; Coge, F.; Galizzi, J.P.; Scalbert, E.; Okamoto, T.; Urata, H.; Boutin, J.A. Development of new assays and improved procedures for the purification of recombinant human chymase (2001), Eur. J. Biochem., 268, 5885-5893.
[Tani 2004] Tani, M.; Gyobu, Y.; Sasaki, T.; Takenouchi, O.; Kawamura, T.; Kamimura, T.; Harada, T. SF2809 compounds, novel chymase inhibitors from Dactylosporangium sp. 1. Taxonomy, fermentation, isolation and biological properties (2004), J. Antibiot., 57, 83-88.
[Lockhart 2005] Lockhart, B.E.; Vencill, J.R.; Felix, C.M.; Johnson, D.A. Recombinant human mast-cell chymase: an improved procedure for expression in Pichia pastoris and purification of the highly active enzyme (2005), Biotechnol. Appl. Biochem., 41, 89-95.
[Schiemann 2006] Schiemann, F.; Grimm, T.A.; Hoch, J.; Gross, R.; Lindner, B.; Petersen, F.; Bulfone-Paus, S.; Brandt, E. Mast cells and neutrophils proteolytically activate chemokine precursor CTAP-III and are subject to counterregulation by PF-4 through inhibition of chymase and cathepsin G (2006), Blood, 107, 2234-2242.
[Tchougounova 2005] Tchougounova, E.; Lundequist, A.; Fajardo, I.; Winberg, J.O.; Abrink, M.; Pejler, G. A key role for mast cell chymase in the activation of pro-matrix metalloprotease-9 and pro-matrix metalloprotease-2 (2005), J. Biol. Chem., 280, 9291-9296.
[Heikkilae 2008] Heikkilae, H.M.; Laetti, S.; Leskinen, M.J.; Hakala, J.K.; Kovanen, P.T.; Lindstedt, K.A. Activated mast cells induce endothelial cell apoptosis by a combined action of chymase and tumor necrosis factor-alpha (2008), Arterioscler. Thromb. Vasc. Biol., 28, 309-314.
[Tanaka 2007] Tanaka, T.; Muto, T.; Maruoka, H.; Imajo, S.; Fukami, H.; Tomimori, Y.; Fukuda, Y.; Nakatsuka, T. Identification of 6-substituted 4-arylsulfonyl-1,4-diazepane-2,5-diones as a novel scaffold for human chymase inhibitors (2007), Bioorg. Med. Chem. Lett., 17, 3431-3434.
[Bacani 2006] Bacani, C.; Frishman, W.H. Chymase: a new pharmacologic target in cardiovascular disease (2006), Cardiol. Rev., 14, 187-193.
[Leskinen 2006] Leskinen, M.J.; Heikkilae, H.M.; Speer, M.Y.; Hakala, J.K.; Laine, M.; Kovanen, P.T.; Lindstedt, K.A. Mast cell chymase induces smooth muscle cell apoptosis by disrupting NF-kappaB-mediated survival signaling (2006), Exp. Cell Res., 312, 1289-1298.
[Gallwitz 2007] Gallwitz, M.; Enoksson, M.; Hellman, L. Expression profile of novel members of the rat mast cell protease (rMCP)-2 and (rMCP)-8 families, and functional analyses of mouse mast cell protease (mMCP)-8 (2007), Immunogenetics, 59, 391-405.
[Caughey 2008] Caughey, G.H.; Beauchamp, J.; Schlatter, D.; Raymond, W.W.; Trivedi, N.N.; Banner, D.; Mauser, H.; Fingerle, J. Guinea pig chymase is leucine-specific: A novel example of functional plasticity in the chymase/granzyme family of serine peptidases (2008), J. Biol. Chem., 283, 13943-13951.
[Omoto 2006] Omoto, Y.; Tokime, K.; Yamanaka, K.; Habe, K.; Morioka, T.; Kurokawa, I.; Tsutsui, H.; Yamanishi, K.; Nakanishi, K.; Mizutani, H. Human mast cell chymase cleaves pro-IL-18 and generates a novel and biologically active IL-18 fragment (2006), J. Immunol., 177, 8315-8319.
[Lee-Rueckert 2008] Lee-Rueckert, M.; Vikstedt, R.; Metso, J.; Jauhiainen, M.; Kovanen, P.T. Association of cholesteryl ester transfer protein with HDL particles reduces its proteolytic inactivation by mast cell chymase (2008), J. Lipid Res., 49, 358-368.
[Miyazaki 2006a] Miyazaki, M.; Takai, S. Tissue angiotensin II generating system by angiotensin-converting enzyme and chymase (2006), J. Pharmacol. Sci., 100, 391-397.
[Jin 2007] Jin, D.; Ueda, H.; Takai, S.; Muramatsu, M.; Furubayashi, K.; Ibaraki, T.; Kishi, K.; Katsuoka, Y.; Miyazaki, M. Roles of chymase in stenosis occurring after polytetrafluoroethylene graft implantations (2007), Life Sci., 81, 1291-1300.
[Zhao 2008] Zhao, X.Y.; Zhao, L.Y.; Zheng, Q.S.; Su, J.L.; Guan, H.; Shang, F.J.; Niu, X.L.; He, Y.P.; Lu, X.L. Chymase induces profibrotic response via transforming growth factor-beta1/Smad activation in rat cardiac fibroblasts (2008), Mol. Cell. Biochem., 310, 159-166.
[Reimer 2008] Reimer, J.M.; Enoksson, M.; Samollow, P.B.; Hellman, L. Extended substrate specificity of opossum chymase - Implications for the origin of mast cell chymases (2008), Mol. Immunol., 45, 2116-2125.
[Andersson 2008a] Andersson, M.K.; Pemberton, A.D.; Miller, H.R.; Hellman, L. Extended cleavage specificity of mMCP-1, the major mucosal mast cell protease in mouse - High specificity indicates high substrate selectivity (2008), Mol. Immunol., 45, 2548-2558.
[Andersson 2008b] Andersson, M.K.; Karlson, U.; Hellman, L. The extended cleavage specificity of the rodent beta-chymases rMCP-1 and mMCP-4 reveal major functional similarities to the human mast cell chymase (2008), Mol. Immunol., 45, 766-775.
[Miyazaki 2006b] Miyazaki, M.; Takai, S.; Jin, D.; Muramatsu, M. Pathological roles of angiotensin II produced by mast cell chymase and the effects of chymase inhibition in animal models (2006), Pharmacol. Ther., 112, 668-676.
[Wang 2007] Wang, Y.; Gu, Y.; Zhang, Y.; Lewis, D.F.; Alexander, J.S.; Granger, D.N. Increased chymotrypsin-like protease (chymase) expression and activity in placentas from women with preeclampsia (2007), Placenta, 28, 263-269.
[Chen 2010a] Chen, W.; Yu, M.H.; Li, Y.M.; Chen, W.J.; Xia, Y.P. Beneficial effects of astragalus polysaccharides treatment on cardiac chymase activities and cardiomyopathy in diabetic hamsters (2010), Acta Diabetol., 47 Suppl. 1, 35-46.
[Inoue 2008] Inoue, N.; Muramatsu, M.; Jin, D.; Takai, S.; Hayashi, T.; Katayama, H.; Kitaura, Y.; Tamai, H.; Miyazaki, M. Effects of chymase inhibitor on angiotensin II-induced abdominal aortic aneurysm development in apolipoprotein E-deficient mice (2008), Atherosclerosis, 204, 359-364.
[Cristovam 2008] Cristovam, P.C.; Arnoni, C.P.; de Andrade, M.C.; Casarini, D.E.; Pereira, L.G.; Schor, N.; Boim, M.A. ACE-dependent and chymase-dependent angiotensin II generation in normal and glucose-stimulated human mesangial cells (2008), Exp. Biol. Med., 233, 1035-1043.
[Wong 2009] Wong, C.K.; Ng, S.S.; Lun, S.W.; Cao, J.; Lam, C.W. Signalling mechanisms regulating the activation of human eosinophils by mast-cell-derived chymase: implications for mast cell-eosinophil interaction in allergic inflammation (2009), Immunology, 126, 579-587.
[Andersson 2009] Andersson, M.K.; Enoksson, M.; Gallwitz, M.; Hellman, L. The extended substrate specificity of the human mast cell chymase reveals a serine protease with well-defined substrate recognition profile (2009), Int. Immunol., 21, 95-104.
[Firth 2008] Firth, J.D.; Uitto, V.J.; Putnins, E.E. Mechanical induction of an epithelial cell chymase associated with wound edge migration (2008), J. Biol. Chem., 283, 34983-34993.
[Guillabert 2008] Guillabert, A.; Wittamer, V.; Bondue, B.; Godot, V.; Imbault, V.; Parmentier, M.; Communi, D. Role of neutrophil proteinase 3 and mast cell chymase in chemerin proteolytic regulation (2008), J. Leukoc. Biol., 84, 1530-1538.
[Simard 2009] Simard, E.; Jin, D.; Takai, S.; Miyazaki, M.; Brochu, I.; DOrleans-Juste, P. Chymase-dependent conversion of Big endothelin-1 in the mouse in vivo (2009), J. Pharmacol. Exp. Ther., 328, 540-548.
[Amano 2009] Amano, N.; Takai, S.; Jin, D.; Ueda, K.; Miyazaki, M. Possible roles of mast cell-derived chymase for skin rejuvenation (2009), Lasers Med. Sci., 24, 223-229.
[Togawa 2009] Togawa, H.; Nakanishi, K.; Shima, Y.; Obana, M.; Sako, M.; Nozu, K.; Tanaka, R.; Iijima, K.; Yoshikawa, N. Increased chymase-positive mast cells in children with crescentic glomerulonephritis (2009), Pediatr. Nephrol., 24, 1071-1075.
[DOrleans-Juste 2008] DOrleans-Juste, P.; Houde, M.; Rae, G.A.; Bkaily, G.; Carrier, E.; Simard, E. Endothelin-1 (1-31): from chymase-dependent synthesis to cardiovascular pathologies (2008), Vascul. Pharmacol., 49, 51-62.
[Tashiro 2010] Tashiro, K.; Takai, S.; Jin, D.; Yamamoto, H.; Komeda, K.; Hayashi, M.; Tanaka, K.; Tanigawa, N.; Miyazaki, M. Chymase inhibitor prevents the nonalcoholic steatohepatitis in hamsters fed a methionine- and choline-deficient diet (2010), Hepatol. Res., 40, 514-523.
[Wei 2010] Wei, C.C.; Hase, N.; Inoue, Y.; Bradley, E.W.; Yahiro, E.; Li, M.; Naqvi, N.; Powell, P.C.; Shi, K.; Takahashi, Y.; Saku, K.; Urata, H.; Dellitalia, L.J.; Husain, A. Mast cell chymase limits the cardiac efficacy of Ang I-converting enzyme inhibitor therapy in rodents (2010), J. Clin. Invest., 120, 1229-1239.
[Chen 2010b] Chen, W.; Li, Y.M.; Yu, M.H. Astragalus polysaccharides inhibited diabetic cardiomyopathy in hamsters depending on suppression of heart chymase activation (2010), J. Diabetes Complicat., 24, 199-208.
[Takai 2009] Takai, S.; Jin, D.; Ohzu, M.; Tanaka, K.; Miyazaki, M. Chymase inhibition provides pancreatic islet protection in hamsters with streptozotocin-induced diabetes (2009), J. Pharmacol. Sci., 110, 459-465.
[Bot 2011] Bot, I.; Bot, M.; van Heiningen, S.H.; van Santbrink, P.J.; Lankhuizen, I.M.; Hartman, P.; Gruener, S.; Hilpert, H.; van Berkel, T.J.; Fingerle, J.; Biessen, E.A. Mast cell chymase inhibition reduces atherosclerotic plaque progression and improves plaque stability in ApoE-/- mice (2011), Cardiovasc. Res., 89, 244-252.
[Andersson 2010] Andersson, M.K.; Thorpe, M.; Hellman, L. Arg143 and Lys192 of the human mast cell chymase mediate the preference for acidic amino acids in position P2 of substrates (2010), FEBS J., 277, 2255-2267.
[Korkmaz 2011] Korkmaz, B.; Jegot, G.; Lau, L.C.; Thorpe, M.; Pitois, E.; Juliano, L.; Walls, A.F.; Hellman, L.; Gauthier, F. Discriminating between the activities of human cathepsin G and chymase using fluorogenic substrates (2011), FEBS J., 278, 2635-2646.
[Gallwitz 2010] Gallwitz, M.; Enoksson, M.; Thorpe, M.; Ge, X.; Hellman, L. The extended substrate recognition profile of the dog mast cell chymase reveals similarities and differences to the human chymase (2010), Int. Immunol., 22, 421-431.
[Akahoshi 2011] Akahoshi, M.; Song, C.H.; Piliponsky, A.M.; Metz, M.; Guzzetta, A.; Abrink, M.; Schlenner, S.M.; Feyerabend, T.B.; Rodewald, H.R.; Pejler, G.; Tsai, M.; Galli, S.J. Mast cell chymase reduces the toxicity of Gila monster venom, scorpion venom, and vasoactive intestinal polypeptide in mice (2011), J. Clin. Invest., 121, 4180-4191.
[Piliponsky 2012] Piliponsky, A.M.; Chen, C.C.; Rios, E.J.; Treuting, P.M.; Lahiri, A.; Abrink, M.; Pejler, G.; Tsai, M.; Galli, S.J. The chymase mouse mast cell protease 4 degrades TNF, limits inflammation, and promotes survival in a model of sepsis (2012), Am. J. Pathol., 181, 875-886.
[Nabe 2013] Nabe, T.; Kijitani, Y.; Kitagawa, Y.; Sakano, E.; Ueno, T.; Fujii, M.; Nakao, S.; Sakai, M.; Takai, S. Involvement of chymase in allergic conjunctivitis of guinea pigs (2013), Exp. Eye Res., 113, 74-79.
[Kosanovic 2013] Kosanovic, D.; Dahal, B.K.; Wygrecka, M.; Reiss, I.; Guenther, A.; Ghofrani, H.A.; Weissmann, N.; Grimminger, F.; Seeger, W.; Schermuly, R.T.; Banat, G.A. Mast cell chymase: an indispensable instrument in the pathological symphony of idiopathic pulmonary fibrosis? (2013), Histol. Histopathol., 28, 691-699.
[Roy 2014] Roy, A.; Ganesh, G.; Sippola, H.; Bolin, S.; Sawesi, O.; Dagaelv, A.; Schlenner, S.M.; Feyerabend, T.; Rodewald, H.R.; Kjellen, L.; Hellman, L.; Abrink, M. Mast cell chymase degrades the alarmins heat shock protein 70, biglycan, HMGB1, and interleukin-33 (IL-33) and limits danger-induced inflammation (2014), J. Biol. Chem., 289, 237-250.
[Houde 2013] Houde, M.; Jamain, M.D.; Labonte, J.; Desbiens, L.; Pejler, G.; Gurish, M.; Takai, S.; DOrleans-Juste, P. Pivotal role of mouse mast cell protease 4 in the conversion and pressor properties of Big-endothelin-1 (2013), J. Pharmacol. Exp. Ther., 346, 31-37.
[Takai 2012] Takai, S.; Jin, D.; Miyazaki, M. Multiple mechanisms for the action of chymase inhibitors (2012), J. Pharmacol. Sci., 118, 311-316.
[Beghdadi 2013] Beghdadi, W.; Madjene, L.C.; Claver, J.; Pejler, G.; Beaudoin, L.; Lehuen, A.; Daugas, E.; Blank, U. Mast cell chymase protects against renal fibrosis in murine unilateral ureteral obstruction (2013), Kidney Int., 84, 317-326.
[Waern 2013] Waern, I.; Lundequist, A.; Pejler, G.; Wernersson, S. Mast cell chymase modulates IL-33 levels and controls allergic sensitization in dust-mite induced airway inflammation (2013), Mucosal Immunol., 6, 911-920.
[de Souza 2012] de Souza, D.A.; Toso, V.D.; Campos, M.R.; Lara, V.S.; Oliver, C.; Jamur, M.C. Expression of mast cell proteases correlates with mast cell maturation and angiogenesis during tumor progression (2012), PLoS ONE, 7, e40790.
[Ahooghalandari 2013] Ahooghalandari, P.; Hanke, N.; Thorpe, M.; Witte, A.; Messinger, J.; Hellman, L. Mutations in Arg143 and Lys192 of the human mast cell chymase markedly affect the activity of five potent human chymase inhibitors (2013), PLoS ONE, 8, e65988.
[Smith 2014] Smith, E.T.; Perry, E.T.; Sears, M.B.; Johnson, D.A. Expression of recombinant human mast cell chymase with Asn-linked glycans in glycoengineered Pichia pastoris (2014), Protein Expr. Purif., 102, 69-75.
[Wang 2012] Wang, Y.; Shi, G.P. Mast cell chymase and tryptase in abdominal aortic aneurysm formation (2012), Trends Cardiovasc. Med., 22, 150-155.
[Chu 2019] Chu, Y.; Wang, J.; Zhou, X. Mast cell chymase in synovial fluid of collagen-induced-arthritis rats regulates gelatinase release and promotes synovial fibroblasts proliferation via FAK/p21 signaling pathway (2019), Biochem. Biophys. Res. Commun., 514, 336-343 .
[de Souza Junior 2015] de Souza Junior, D.A.; Santana, A.C.; da Silva, E.Z.; Oliver, C.; Jamur, M.C. The role of mast cell specific chymases and tryptases in tumor angiogenesis (2015), BioMed Res. Int., 2015, 142359 .
[Lipitsae 2019] Lipitsae, T.; Siiskonen, H.; Naukkarinen, A.; Harvima, I.T. Mast cell chymase degrades fibrinogen and fibrin (2019), Br. J. Dermatol., 181, 296-303 .
[Fu 2019] Fu, Z.; Akula, S.; Thorpe, M.; Chahal, G.; de Garavilla, L.; Kervinen, J.; Hellman, L. Extended cleavage specificity of sheep mast cell protease-2 A classical chymase with preference to aromatic P1 substrate residues (2019), Dev. Comp. Immunol., 92, 160-169 .
[Gendrin 2018] Gendrin, C.; Shubin, N.J.; Boldenow, E.; Merillat, S.; Clauson, M.; Power, D.; Doran, K.S.; Abrink, M.; Pejler, G.; Rajagopal, L.; Piliponsky, A.M. Mast cell chymase decreases the severity of group B Streptococcus infections (2018), J. Allergy Clin. Immunol., 142, 120-129.e6 .
[Thorpe 2018] Thorpe, M.; Fu, Z.; Albat, E.; Akula, S.; de Garavilla, L.; Kervinen, J.; Hellman, L. Extended cleavage specificities of mast cell proteases 1 and 2 from golden hamster Classical chymase and an elastolytic protease comparable to rat and mouse MCP-5 (2018), PLoS ONE, 13, e0207826 .
[Chang 2018] Chang, H.; Sun, Y.; Yeh, F.; Tseng, I.; Chang, C.; Lin, C. Detection of chymase activity using a specific peptide probe conjugated onto gold nanoparticles (2018), RSC Adv., 8, 29013-29021 .